MNXR202962: reaction in the MetaNetX namespace

Reaction: UDP + (4Z,15Z)-bilirubin IXalpha C8,C12-beta-D-bisglucuronoside = UDP-alpha-D-glucuronate + (4Z,15Z)-bilirubin IXalpha C12-beta-D-glucuronoside
Mass and charge balanced.
Compounds:
- UDP (MNXM1102128; chebi:58223), C9H11N2O12P2, charge -3, SMILES O=C1C=CN([C@@H]2O[C@H](COP(=O)([O-])OP(=O)([O-])[O-])[C@@H](O)[C@H]2O)C(=O)N1
- (4Z,15Z)-bilirubin IXalpha C8,C12-beta-D-bisglucuronoside (MNXM730381; chebi:229706), C45H50N4O18, charge -2, SMILES C=CC1=C(C)/C(=C/C2=C(C)C(CCC(=O)O[C@@H]3O[C@H](C(=O)[O-])[C@@H](O)[C@H](O)[C@H]3O)=C(CC3=C(CCC(=O)O[C@@H]4O[C@H](C(=O)[O-])[C@@H](O)[C@H](O)[C@H]4O)C(C)=C(/C=C4\NC(=O)C(C)=C4C=C)N3)N2)NC1=O
- UDP-alpha-D-glucuronate (MNXM1104890; chebi:58052), C15H19N2O18P2, charge -3, SMILES O=C1C=CN([C@@H]2O[C@H](COP(=O)([O-])OP(=O)([O-])O[C@H]3O[C@H](C(=O)[O-])[C@@H](O)[C@H](O)[C@H]3O)[C@@H](O)[C@H]2O)C(=O)N1
- (4Z,15Z)-bilirubin IXalpha C12-beta-D-glucuronoside (MNXM1410626; chebi:229705), C39H42N4O12, charge -2, SMILES C=CC1=C(C)/C(=C/C2=C(C)C(CCC(=O)O[C@@H]3O[C@H](C(=O)[O-])[C@@H](O)[C@H](O)[C@H]3O)=C(CC3=C(CCC(=O)[O-])C(C)=C(/C=C4\NC(=O)C(C)=C4C=C)N3)N2)NC1=O

The same reaction in each source database:
- Rhea 79075: (4Z,15Z)-bilirubin IXalpha C12-beta-D-glucuronoside + UDP-alpha-D-glucuronate = (4Z,15Z)-bilirubin IXalpha C8,C12-beta-D-bisglucuronoside + UDP
